Main IDO1 and ARG1-mediated pathways that regulate autoimmunity, cytotoxicity, and neuroprotection
Immunosuppressive Amino-Acid Catabolizing Enzymes in Multiple Sclerosis. Jorge Correale. Front Immunol. 2020;11:600428. PMC7855700, F1

Main IDO1 and ARG1-mediated pathways that regulate autoimmunity, cytotoxicity, and neuroprotection. The increase in ARG1 activity transforms L-Arginine into L-Ornithine, which is subsequently metabolized in the polyamine synthesis pathway. This metabolic pathway gives rise to spermine which, through the phosphorylation of Src kinase, facilitates the phosphorylation of IDO1. Once phosphorylated, IDO1 recruits tyrosine phosphatases, and promotes the upregulation of TGF-β and IDO1 coding genes. For its part, IDO1 catalyzes the conversion of L-Tryptophan into L-kynurenine which activates the aryl hydrocarbon receptor. Aryl hydrocarbon receptor further induces IDO1 expression and contributes to the production of polyamines through the stimulation of L-Ornithine metabolism. Together, the polyamine and IDO1 pathways, and probably ARG1, are capable of inhibiting the autoimmune response. L-Tryptophan through the kynurenine pathway is also capable of generating downstream metabolites both cytotoxic (3-hydroxykynurenine and quinolinic acid), and neuroprotective (picolinic acid and kynurenic acid). In addition to the Kynurenine pathway, Tryptophan is sequentially metabolized to serotonin, N-acetylserotonin, and melatonin. N-acetylserotonin acts as an allosteric modulator of IDO1, while melatonin contributes to the regulation of the autoimmune response by blocking the differentiation of Th17 cells and boosting the generation of protective Tr1 cells. For reasons of clarity in the figure, some of the participating routes have been omitted. Ahr, aryl hidrocarbon receptor; ARG1, Arginase1; IDO1, indoleamine 2,3-dioxygenase; L-Arg, L-Arginine; L-Kyn, L-Kynurenine; L-Orn, L-Ornithine; L-Trp, L-Tryptophan; NAD, Nicotinamide adenine dinucleotide; NAS, N-acetylserotonin; ODC, ornithine decarboxylase; SHPs, tyrosine phosphatases; SPD, spermine; Src, Src kinase; TGF-β, Transforming growth factor-β.

Automatic matches of the figure's words to Homo sapiens gene names (unchecked): SRC, ARG1, AHR, IDO1
